phytolmonophosphate (cpd24693) in ModelSEED biochemistry

formula C20H39O4P, charge -2, mass 376.0; SMILES C/C(=C\COP(=O)([O-])[O-])CCC[C@H](C)CCC[C@H](C)CCCC(C)C; InChIKey YRXRHZOKDFCXIB-PYDDKJGSSA-L

Synonyms: (2E,7R,11R)-3,7,11,15-tetramethylhexadec-2-en-1-yl phosphate; Phytyl phosphate; phytyl monophosphate; phytyl monophosphate(2-); phytyl phosphate

KEGG C20764; MetaCyc CPD-7025; ChEBI 75483

Formed in:
- CTP + Phytol <=> H+ + CDP + phytolmonophosphate (rxn24376, EC 2.7.1.-, 2.7.1.182)
- ADP + Phytyl diphosphate => dGTP + phytolmonophosphate (rxn38973, EC 2.7.4.-)
Consumed in:
- phytolmonophosphate + Nucleoside-Triphosphates <=> Phytyl diphosphate + Nucleoside-Diphosphates (rxn24429, EC 2.7.4.-)
- ATP + phytolmonophosphate <=> ADP + Phytyl diphosphate (rxn37293, EC 2.7.4.-)
- CTP + phytolmonophosphate <=> CDP + Phytyl diphosphate (rxn37294, EC 2.7.4.-)
- dATP + phytolmonophosphate <=> dADP + Phytyl diphosphate (rxn37295, EC 2.7.4.-)
- dCTP + phytolmonophosphate <=> dCDP + Phytyl diphosphate (rxn37296, EC 2.7.4.-)
- dGTP + phytolmonophosphate <=> dGDP + Phytyl diphosphate (rxn37297, EC 2.7.4.-)
- dUTP + phytolmonophosphate <=> dUDP + Phytyl diphosphate (rxn37298, EC 2.7.4.-)
- GTP + phytolmonophosphate <=> GDP + Phytyl diphosphate (rxn37299, EC 2.7.4.-)
- ITP + phytolmonophosphate <=> IDP + Phytyl diphosphate (rxn37300, EC 2.7.4.-)
- TTP + phytolmonophosphate <=> dTDP + Phytyl diphosphate (rxn37301, EC 2.7.4.-)
- UTP + phytolmonophosphate <=> UDP + Phytyl diphosphate (rxn37302, EC 2.7.4.-)
- ATP + phytolmonophosphate => dGDP + Phytyl diphosphate (rxn38974, EC 2.7.4.-)
- NTP + phytolmonophosphate <=> NDP + Phytyl diphosphate (rxn50758)